# TLR1-TLR2 complex

Organism: Homo sapiens
Source: CORUM
Cell line: HEK293 cells
Purification: x-ray crystallography
Reference: PMID 17889651

TLR2 in association with TLR1 or TLR6 plays an important role in the innate immune response by recognizing microbial lipoproteins and lipopeptides. Binding of the tri-acylated lipopeptide, Pam(3)CSK(4), induced the formation of an "m" shaped heterodimer of the TLR1 and TLR2 ectodomains whereas binding of the di-acylated lipopeptide, Pam(2)CSK(4), did not. The three lipid chains of Pam(3)CSK(4) mediate the heterodimerization of the receptor; the two ester-bound lipid chains are inserted into a pocket in TLR2, while the amide-bound lipid chain is inserted into a hydrophobic channel in TLR1. An extensive hydrogen-bonding network, as well as hydrophobic interactions, between TLR1 and TLR2 further stabilize the heterodimer.

Subunits (2):
- TLR1 (toll like receptor 1): Toll-like receptor 1; 1 copies
- TLR2 (toll like receptor 2): Toll-like receptor 2; 1 copies

Synonyms: Toll-like receptor 1-Toll-like receptor 2 complex; TLR1-TLR2 heterodimer
Functions: pattern recognition receptor signaling pathway; toll-like receptor signaling pathway; toll-like receptor TLR1:TLR2 signaling pathway; defense response to bacterium; innate immune response; positive regulation of NF-kappaB transcription factor activity; response to bacterial lipopeptide; lipopeptide binding
